N-Phosphohypotaurocyamine
KEGG compound C03624
Also called: N(omega)-Phosphohypotaurocyamine

[Properties]
* Formula: C3H10N3O5PS
* Exact mass: 231.0079
* Mol weight: 231.17

[Reactions]
* ATP + Hypotaurocyamine <=> ADP + N-Phosphohypotaurocyamine (R03939, EC 2.7.3.6)

[Cross-references]
* PubChem: 6408
* NIKKAJI: J2.743.705B
